Bcl2a1a (MGI:MGI:102687)
GO-CAM causal activity model. Organism: Mus musculus.

Annotated activities:
- Bcl2a1a acts causally upstream of or within B cell homeostasis (acts on population of B cell) [PMID 12928432]
- Bcl2a1a acts causally upstream of or within negative regulation of B cell apoptotic process [PMID 14625542]